RHEA:75791: (S)-lactate(out) + Na(+)(out) = (S)-lactate(in) + Na(+)(in)

Left side:
- (S)-lactate (outside): CHEBI:16651; formula C3H5O3, charge -1; SMILES C[C@H](O)C(=O)[O-]
- Na(+) [sodium(1+)] (outside): CHEBI:29101; formula Na, charge 1; SMILES [Na+]
Right side:
- (S)-lactate (inside): CHEBI:16651; formula C3H5O3, charge -1; SMILES C[C@H](O)C(=O)[O-]
- Na(+) [sodium(1+)] (inside): CHEBI:29101; formula Na, charge 1; SMILES [Na+]
Reaction SMILES (left to right): C[C@H](O)C(=O)[O-].[Na+]>>C[C@H](O)C(=O)[O-].[Na+]
Status: approved, transport across a membrane, chemically balanced.
Cross-references: Reactome R-HSA-429749.5; Reactome R-HSA-8876312.3

Enzymes curated in Swiss-Prot (4 proteins, 4 organisms):
- Danio rerio (Zebrafish) (Brachydanio rerio): slc5a12, Sodium-coupled monocarboxylate transporter 2 (Q7T384; experimental; PMID:17255103)
- Bos taurus (Bovine): SLC5A12, Sodium-coupled monocarboxylate transporter 2 (A7MBD8; by similarity)
- Homo sapiens (Human): SLC5A12, Sodium-coupled monocarboxylate transporter 2 (Q1EHB4; by similarity)
- Mus musculus (Mouse): Slc5a12, Sodium-coupled monocarboxylate transporter 2 (Q49B93; curator inference; PMID:16104846)

Literature: PMID:3410840, PMID:17255103
